MNXR134760: R06887

Reaction: 2,2-bis(4-hydroxyphenyl)-1-propanol (MNXM3436) + O2 (MNXM735438) = 2,2-bis(4-hydroxyphenyl)propanoic acid (MNXM9746) + H2O (WATER)
Mass and charge balanced.
Compounds:
- 2,2-bis(4-hydroxyphenyl)-1-propanol (MNXM3436; chebi:33613), C15H16O3, charge 0, SMILES CC(CO)(C1=CC=C(O)C=C1)C1=CC=C(O)C=C1
- O2 (MNXM735438; chebi:15379), O2, charge 0, SMILES O=O
- 2,2-bis(4-hydroxyphenyl)propanoic acid (MNXM9746; chebi:19287), C15H14O4, charge 0, SMILES CC(C(=O)O)(C1=CC=C(O)C=C1)C1=CC=C(O)C=C1
- H2O (WATER; mnx:WATER), H2O, charge 0, SMILES [H]O[H]

The same reaction in each source database:
- ModelSEED rxn04696 (R06887): O2 + 2,2-Bis(4-hydroxyphenyl)-1-propanol = H2O + H+ + 2,2-Bis(4-hydroxyphenyl)-propanoic acid
